Ubiquinone biosynthesis in Shewanella sp. (strain ANA-3)

Class: Cofactor biosynthesis

Member: 4-hydroxybenzoate octaprenyltransferase, gene ubiA (Shewana3_0470), UniProt A0KSE2, EC 2.5.1.39
  all-trans-octaprenyl diphosphate + 4-hydroxybenzoate = 4-hydroxy-3-(all-trans-octaprenyl)benzoate + diphosphate [RHEA:27782]
  Cofactors: Mg(2+)
  Location: Cell inner membrane; Multi-pass membrane protein
  Evidence for the pathway: by sequence model
Member: Probable chorismate pyruvate-lyase, gene ubiC (Shewana3_0125), UniProt A0KRF0, EC 4.1.3.40
  chorismate = 4-hydroxybenzoate + pyruvate [RHEA:16505]
  Location: Cytoplasm
  Function: Removes the pyruvyl group from chorismate, with concomitant aromatization of the ring, to provide 4-hydroxybenzoate (4HB) for the ubiquinone pathway.
  Evidence for the pathway: by sequence model
Member: 3-octaprenyl-4-hydroxybenzoate carboxy-lyase, gene ubiD (Shewana3_0506), UniProt A0KSH7, EC 4.1.1.98
  a 4-hydroxy-3-(all-trans-polyprenyl)benzoate + H(+) = a 2-(all-trans-polyprenyl)phenol + CO2 [RHEA:41680]
  Cofactors: prenylated FMN, Mn(2+)
  Location: Cell membrane; Peripheral membrane protein
  Evidence for the pathway: by sequence model
Member: Ubiquinone/menaquinone biosynthesis C-methyltransferase UbiE, gene ubiE (Shewana3_3725), UniProt A0L1M4, EC 2.1.1.163, 2.1.1.201
  a 2-demethylmenaquinol + S-adenosyl-L-methionine = a menaquinol + S-adenosyl-L-homocysteine + H(+) [RHEA:42640]
  a 2-methoxy-6-(all-trans-polyprenyl)benzene-1,4-diol + S-adenosyl-L-methionine = a 5-methoxy-2-methyl-3-(all-trans-polyprenyl)benzene-1,4-diol + S-adenosyl-L-homocysteine + H(+) [RHEA:28286]
  Function: Methyltransferase required for the conversion of demethylmenaquinol (DMKH2) to menaquinol (MKH2) and the conversion of 2-polyprenyl-6-methoxy-1,4-benzoquinol (DDMQH2) to 2-polyprenyl-3-methyl-6-methoxy-1,4-benzoquinol (DMQH2).
  Evidence for the pathway: by sequence model
Member: Ubiquinone biosynthesis O-methyltransferase, gene ubiG (Shewana3_1971), UniProt A0KWN3, EC 2.1.1.222, 2.1.1.64
  a 3-demethylubiquinol + S-adenosyl-L-methionine = a ubiquinol + S-adenosyl-L-homocysteine + H(+) [RHEA:44380]
  a 3-(all-trans-polyprenyl)benzene-1,2-diol + S-adenosyl-L-methionine = a 2-methoxy-6-(all-trans-polyprenyl)phenol + S-adenosyl-L-homocysteine + H(+) [RHEA:31411]
  Function: O-methyltransferase that catalyzes the 2 O-methylation steps in the ubiquinone biosynthetic pathway.
  Evidence for the pathway: by sequence model
Regulator: Probable protein kinase UbiB, gene ubiB (Shewana3_3727), UniProt A0L1M6, EC 2.7.-.-
  Location: Cell inner membrane; Multi-pass membrane protein
  Function: Is probably a protein kinase regulator of UbiI activity which is involved in aerobic coenzyme Q (ubiquinone) biosynthesis.
